Organism: Rattus norvegicus
Source: PhosphoSitePlus regulatory sites

Modified sites with a known effect (1):
- S934 phosphorylation: NAQRHSSsLGPVFDH | function: enzymatic activity, induced | PMID 36219522

Protein: Lrrk2 (leucine-rich repeat kinase 2)
Protein type: EC 2.7.11.1; KINASE; Kinase, protein; Protein kinase, Ser/Thr (non-receptor); Protein kinase, TKL
UniProt: F1LNJ1
